Model for the role of extracytoplasmic stress response during conjugation
Activation of the σE-Dependent Stress Pathway by Conjugative TraR May Anticipate Conjugational Stress. Elicia D. Grace, et al. J Bacteriol. 2015 Mar;197(5):924-931. PMC4325106, F6

Model for the role of extracytoplasmic stress response during conjugation. During conjugation and subsequent induction of the transfer operon, pilus biosynthesis proteins are expressed and transported through the inner membrane (IM) to the periplasm (PP), where they ultimately are inserted into the outer membrane (OM). This leads to a massive amount of unfolded pilin proteins in the periplasmic space. To anticipate this stress in the periplasm, TraR interacts with RNAP and stimulates σE-dependent transcription to induce the extracytoplasmic stress response. Ultimately, the downstream chaperones and proteases produced allow the cell to deal with the stress of unfolded proteins during conjugation. If the extracytoplasmic folding capacity is overloaded, the CpxAR stress response is activated, leading to the repression of the tra operon and decreased pilin synthesis. TraR and CpxAR work together as a surveillance mechanism to help the bacterium cope with stress during conjugation.
